Pathway figure: Pathway analysis using the Kyoto Encyclopedia of Genes and Genomes (KEGG) Pathway database
Paper: Mass spectrometry-based, label-free quantitative proteomics of round spermatids in mice. HAILONG WANG, et al. Mol Med Rep. 2014 Oct;10(4):2009-2024. PMC4148364, Figure 5
Text mining of the figure suggests these Homo sapiens genes: CENPE, ME1, KEL, MT-ND6, MT-ND3, MT-ND4

Caption: Pathway analysis using the Kyoto Encyclopedia of Genes and Genomes (KEGG) Pathway database. Proteins involved in the (A) oxidative phosphorylation pathway (n=81) and (B) the citrate (TCA) cycle (n=27). Red stars denote the detected proteins.
